Pyroptosis in OA pathogenesis
Pyroptosis for osteoarthritis treatment: insights into cellular and molecular interactions inflammatory. Minghui Lin, et al. Front Immunol. 2025;16(NA). PMC11996656, F2

Mechanism of pyroptosis in OA pathogenesis. The progression of OA is closely associated with NLRP3 inflammasome-mediated pyroptosis. Activation of the TLR/NF-κB signaling pathway promotes the assembly of the NLRP3 inflammasome and activates Caspase-1, which cleaves GSDMD to generate the pore-forming GSDMD-NT, releasing inflammatory cytokines such as IL-1β, IL-18, and HMGB1. The accumulation of inflammatory mediators in the joint cavity—including IL-1β, IL-18, and HMGB1—promote FLS pyroptosis, macrophage pyroptosis, chondrocyte pyroptosis and osteoclast formation. Consequently, in a persistent chronic inflammatory environment, it can cause synovial inflammation, osteophyte formation, cartilage degradation, leading to OA. (Created with BioGDP.com)

Possible Homo sapiens genes, matched automatically to the figure's text: NLRP3, GSDMD, HMGB1
